Organism: Aspergillus nidulans FGSC A4
Core enzymes: NRPS, NRPS

Genes, in cluster order
- inpB (ANIA_03496; XP_661100.1; 2326 aa, -): nonribosomal peptide synthetase InpB
- inpA (ANIA_03495; XP_661099.1; 1499 aa, +): nonribosomal peptide synthetase InpA
- inpF (ANIA_03494; XP_661098.1; 437 aa, -): alpha/beta hydrolase InpF
- inpE (ANIA_03493; XP_661097.1; 215 aa, -): proteasome subunit beta InpE
- scpR (ANIA_03492; XP_661096.1; 277 aa, -): transcription factor ScpR
- inpD (ANIA_03491; XP_661095.1; 534 aa, -): major facilitator superfamily transporter InpD
- inpC (ANIA_03490; XP_661094.1; 571 aa, +): CoA ligase InpC

References: PMID 27294372, doi:10.1021/acschembio.6b00213

The cluster makes fellutamide B (FunBGCs FBGC00367).